# Phosphoserine aminotransferase (gene SERC, UniProt A1A9I4, HMDBP12821); also called Phosphohydroxythreonine aminotransferase, PSAT

Organism: Escherichia coli APEC O1
EC: 2.6.1.52
Specific function: Catalyzes the reversible conversion of 3-phosphohydroxypyruvate to phosphoserine and of 3-hydroxy-2-oxo-4-phosphonooxybutanoate to phosphohydroxythreonine.
Domains: Aminotran_5 (PF00266)

## Reactions
reaction R04173 (experimental data)
O-Phospho-4-hydroxy-L-threonine + Oxoglutaric acid = 2-Oxo-3-hydroxy-4-phosphobutanoic acid + Glutamic acid (experimental data; R05085)

## Associated metabolites
D-Erythrose

## Pathways
Biosynthesis of amino acids (map01230); Biosynthesis of cofactors (map01240); Biosynthesis of secondary metabolites (map01110); Carbon metabolism (map01200); Cysteine and methionine metabolism (map00270); Glycine, serine and threonine metabolism (map00260); L-serine biosynthesis; Methane metabolism (map00680); Microbial metabolism in diverse environments (map01120); pyridoxine 5'-phosphate biosynthesis; Vitamin B6 metabolism (map00750)

## Gene Ontology
Biological process: L-serine biosynthetic process; pyridoxine biosynthetic process
Cellular component: cytoplasm
Molecular function: pyridoxal phosphate binding; O-phospho-L-serine:2-oxoglutarate aminotransferase activity

## References
PMID 17293413